Organism: Homo sapiens

Regulation collected from pathway and interaction resources:
- Binding partners, no direction known: CLPS [HINT, HPRD, SPIKE; PMID 11278590, 1522902, 8479519, 9240923, 16189514]; YWHAE [SPIKE; PMID 20936779]

Intercellular roles and location: ecm, extracellular, receptor, secreted

Target: PNLIP
Identifier: P16233
Protein name: Pancreatic triacylglycerol lipase